iAF692: genome-scale metabolic model of Methanosarcina barkeri str. Fusaro
A model in the BiGG Models knowledgebase.

The model has 690 reactions, 628 metabolites and 692 genes. Metabolites by compartment: cytosol 558, extracellular space 70.

Subsystems (reactions, genes):
- Vitamins & Cofactor Biosynthesis: 102, 81
- Transport: 82, 98
- Nucleotide Metabolism: 74, 52
- Extracellular exchange: 70, 0
- Central Metabolism: 51, 67
- Lipid & Cell Wall Metabolism: 46, 33
- Tyrosine, Tryptophan, and Phenylalanine Metabolism: 32, 33
- Methanogenesis: 23, 125
- Tetrahydramethanopterin Biosynthesis: 19, 4
- Coenzyme B Biosynthesis: 18, 5
- Valine, Leucine, and Isoleucine Metabolism: 17, 22
- Alanine and Aspartate Metabolism: 16, 20
- Other: 15, 26
- Glycolysis/Gluconeogenesis: 15, 22
- Histidine Metabolism: 14, 15
- Threonine and Lysine Metabolism: 12, 13
- Glutamate metabolism: 11, 15
- Amino Acid Metabolism: 10, 13
- Arginine and Proline Metabolism: 8, 8
- Methionine Metabolism: 8, 10
- Coenzyme A Biosynthesis: 8, 5
- Glutamine Metabolism: 7, 13
- Citric Acid Cycle: 6, 10
- Cysteine Metabolism: 6, 6
- Coenzyme M Biosynthesis: 6, 2
- Glycine and Serine Metabolism: 6, 10
- Biomass and maintenance functions: 3, 1
- Proline Biosynthesis: 2, 1
- Nitrogen Metabolism: 2, 2
- Glutamate Metabolism: 1, 4

Biomass reaction Mb biomass 30: 0.002698 2-O-(3'-hydroxy)phytanyl-3-O-phytanyl-sn-glycero-l-phosphoethanolamine + 0.01012 2-O-(3'-hydroxy)phytanyl-3-O-phytanyl-sn-glycerol-1-phospho-3'-sn-glycerol + 0.01349 2-O-(3'-hydroxyl)phytanyl-3-O-phytanyl-sn-glycero-1-phospho-myo-inositol + 0.01147 2-O-(3'-hydroxy)phytanyl-3-O-phytanyl-sn-glycero-l-phosphoserine + 5e-05 Acetyl-CoA + 0.00474 Adenosylcobalamin-HBI + 0.5621 L-Alanine + 0.001 AMP + 0.3237 L-Arginine + 0.2638 L-Asparagine + 0.2638 L-Aspartate + 30.1846 ATP + 6e-06 Coenzyme A + 0.0005 Coenzyme b + 0.02056 Coenzyme m + 0.1379 CTP + 0.1002 L-Cysteine + 0.03312 DATP + 0.02153 DCTP + 0.02153 DGTP + 0.000674 2,3-O-phytanyl-sn-glycero-1-phosphoethanolamine + 0.000674 2,3-di-O-phytanyl-sn-glycerol-1-phospho-3'-sn-glycerol + 0.002698 2,3-O-phytanyl-sn-glycero-1-phospho-myo-inositol + 0.001349 2,3-O-phytanyl-sn-glycero-1-phosphoserine + 0.03312 DTTP + 5e-06 Coenzyme F390 (adenosine) + 5e-06 Coenzyme F390 (guanosine) + 4.3e-05 Coenzyme ferredoxin 420-2 (oxidized) + 2.6e-05 Coenzyme ferredoxin 420-3 + 0.000374 Coenzyme ferredoxin 420-4 + 0.000299 Coenzyme ferredoxin 420-5 + 1.1e-05 Coenzyme ferredoxin 420-6 + 1e-06 Coenzyme ferredoxin 420-7 + 0.002 Coenzyme F430 + 0.01619 Glucosaminyl archaetidyl-myo-inositol + 0.288 L-Glutamine + 0.288 L-Glutamate + 0.6704 Glycine + 0.01543 Glycogen + 0.2222 GTP + 30 H2O + 0.02362 Tetrahydrosarcinapterin + 0.1037 L-Histidine + 0.0047 Sym-Homospermidine + 0.3179 L-Isoleucine + 0.493 L-Leucine + 0.3755 L-Lysine + 0.1682 L-Methionine + 0.00215 Nicotinamide adenine dinucleotide + 5e-05 Nicotinamide adenine dinucleotide - reduced + 0.00013 Nicotinamide adenine dinucleotide phosphate + 0.0004 Nicotinamide adenine dinucleotide phosphate - reduced + 0.2027 L-Phenylalanine + 0.2419 L-Proline + 0.0262 Putrescine + 0.2361 L-Serine + 3e-06 Succinyl-CoA + 6.1e-05 5,6,7,8-Tetrahydrofolate + 0.2776 L-Threonine + 0.0622 L-Tryptophan + 0.1509 L-Tyrosine + 0.1489 UTP + 0.4631 L-Valine => 29.998 ADP + 29.9976 H+ + 30 Phosphate + 0.799 Diphosphate